Arylamine N-acetyltransferase 2 (gene NAT2, UniProt A4Z7F6, HMDBP09139, locus 8p22)

Organism: Homo sapiens
Type: enzyme
General function: Involved in acetyltransferase activity
Domains: Acetyltransf_2 (PF00797)

Reactions:
Acetyl-CoA+an arylamine = Coenzyme A+an N-acetylarylamine (experimental data)
Paraxanthine = 5-Acetylamino-6-formylamino-3-methyluracil (experimental data; R07940)
reaction R08036 (experimental data)
reaction R08248 (experimental data)
reaction R08250 (experimental data)

Associated metabolites:
Aniline; 3-Aminosalicylic acid

Gene Ontology:
Function: catalytic activity; transferase activity; transferase activity, transferring acyl groups; transferase activity, transferring acyl groups other than amino-acyl groups; acyltransferase activity; acetyltransferase activity
Process: metabolic process